MNXR200071: prostamide/prostaglandin F2alpha synthase

Reaction: H(+) (MNXM1) + prostaglandin H3 (MNXM739958) + a reduced thioredoxin (MNXM741335) = an oxidized thioredoxin (MNXM729078) + prostaglandin F3alpha (MNXM740260)
Mass and charge balanced.
EC numbers: 1.11.1.20 (prostamide/prostaglandin F2alpha synthase)

The same reaction in each source database:
- MetaCyc RXN-23482: prostaglandin H3 + a reduced thioredoxin => prostaglandin F3alpha + an oxidized thioredoxin
